Aberrant, synaptic formation and plasticity leads to Decrease of neuronal network function
Key event relationship 3122, AOP-Wiki
Upstream event: Aberrant, synaptic formation and plasticity
Downstream event: Decrease of neuronal network function

Part of:
- Estrogen antagonism leading to increased risk of autism-like behavior (AOP 522)